MESP1: pathway-derived functional interactions
Reactome functional interaction network. Organism: Homo sapiens.

- MESP1 is functionally linked, without direction, to [same reaction] GATA4, MEF2C, NKX2-5, SMAD1, SMAD4, TBX20.